Candidate Homo sapiens genes, from OCR of the figure and alias matching: ACE2, IFNAR1, IFNAR2, IRF9, STAT2, MDM2, IRF7

Caption: Immune reaction in COVID-19: Innate immunity and the role of P53. 1) SARS-CoV-2 infects the type II pneumocytes by binding its S protein with the angiotensin-converting enzyme 2 (ACE2) receptor exposed on the surface of the pneumocyte membrane. 2) IFNα and IFNβ play an antiviral role inside the infected cells by inhibiting viral replication. 3) On the neighbour cells, IFNα and IFNβ bind their receptors IFNAR1 and IFNAR2. 4) The signal transduction results in activation of the JAK-STAT signalling pathway involved in IFN-dependent antiviral defence. 5) The phosphorylated STAT1/STAT2 proteins form a heterotrimeric transcriptional factor with IRF9 known as the IFN-stimulated gene factor 3 (ISGF3), which translocates to the nucleus. 6) ISGF3 ties the IFN sequence response elements (ISREs) contained within the IFN-stimulated genes (ISGs) promoter, and it enhances the transcription of the downstream genes involved in IFN antiviral response (). 7) ISREs is included in the P53 gene promoter, and ISGF3 was proved to induce the expression of P53, whose protein level increases during the antiviral immune response. 8) P53 protein actives IFN production and signalling modulating the pathway members, such as IRF9, with positive feedback in the early stages of infection. 9) In the later stage of infection, p53 could thwart the viral spread leading to apoptosis in infected cells (). 10) The level of p53 is controlled by E3 ligase murine double minute 2 (MDM2), and the MDM2-p53 interaction decreases the p53 transcription factor and downregulates mdm-2 gene expression creating a negative feedback mechanism (). 11) Viral papain-like proteases (PLPs), a cysteine protease essential to process the viral proteins, suppresses the innate immunity by stabilizing the cellular oncoprotein MDM2 and inducing the degradation of p53. 12) The therapeutic strategy consists of the administration of the extracellular vesicles loaded with small-molecule MDM2 inhibitors to block the protein-protein interaction between p53 and MDM2. Their ability to protect p53 from degradation makes the small molecules MDM2 inhibitors an attractive drug that, once loaded in the EVs, could be delivered to the targeted district, reducing the pro-inflammation state in the early stages of viral infection. The Figure was created with Biorender.com.
Paper: Exploiting Extracellular Vesicles Strategies to Modulate Cell Death and Inflammation in COVID-19. Barbara Bortot, et al. Front Pharmacol. 2022;13:877422. PMC9164251, F1
Pathway figure: Exploiting Extracellular Vesicles Strategies to Modulate Cell Death and Inflammation in COVID-19
